Organism: Saccharolobus islandicus (strain M.16.27) (Sulfolobus islandicus)

Sub-pathway: 5-aminolevulinate from L-glutamyl-tRNA(Glu)
Step 1 of 2: Glutamyl-tRNA reductase, gene hemA (M1627_2033), UniProt C3MZS1, EC 1.2.1.70
  (S)-4-amino-5-oxopentanoate + tRNA(Glu) + NADP(+) = L-glutamyl-tRNA(Glu) + NADPH + H(+) [RHEA:12344]
  Function: Catalyzes the NADPH-dependent reduction of glutamyl-tRNA(Glu) to glutamate 1-semialdehyde (GSA).
  Evidence for the pathway: by sequence model
Step 2 of 2: Glutamate-1-semialdehyde 2,1-aminomutase, gene hemL (M1627_2031), UniProt C3MZR9, EC 5.4.3.8
  (S)-4-amino-5-oxopentanoate = 5-aminolevulinate [RHEA:14265]
  Cofactors: pyridoxal 5'-phosphate
  Location: Cytoplasm
  Evidence for the pathway: by sequence model

Sub-pathway: coproporphyrinogen-III from 5-aminolevulinate
Step 2 of 4: Probable porphobilinogen deaminase, gene hemC (M1627_2030), UniProt C3MZR8, EC 2.5.1.61
  4 porphobilinogen + H2O = hydroxymethylbilane + 4 NH4(+) [RHEA:13185]
  Cofactors: dipyrromethane
  Evidence for the pathway: by sequence model

Pathway: protoporphyrin-IX biosynthesis (porphyrin-containing compound metabolism) in Saccharolobus islandicus (strain M.16.27) (Sulfolobus islandicus).
